Enzyme: poly(ADP-ribose) glycohydrolase
EC 3.2.1.143
Class: Hydrolases > Glycosylases > Glycosidases, i.e. enzymes that hydrolyse O- and S-glycosyl compounds

Reaction
  hydrolyses poly(ADP-D-ribose) at glycosidic (1''-2') linkage of ribose-ribose bond to produce free ADP-D-ribose

Comment
  Specific to (1''-2') linkage of ribose-ribose bond of poly(ADP-D-ribose).

Orthologs
  poly(ADP-ribose) glycohydrolase (PARG, K07759): human PARG; Arabidopsis PARG2, TEJ
  poly(ADP-ribose) glycohydrolase ARH3 (ADPRHL2, K11687): human ADPRS

History
  EC 3.2.1.143 created 2000

References
  Miwa M and Sugimura T. Splitting of the ribose-ribose linkage of poly(adenosine diphosphate-robose) by a calf thymus extract. J Biol Chem 246:6362-4 (1971) PMID:4331388
  Lin W et al. Isolation and characterization of the cDNA encoding bovine poly(ADP-ribose) glycohydrolase. J Biol Chem 272:11895-901 (1997) PMID:9115250
